Curated chemical-gene interactions, Comparative Toxicogenomics Database
Organism: Homo sapiens

The compound affects the expression of mRNA:
- ADPRM, AMOTL1, BCL9L, CHASERR, CPZ, CTDSP2, IP6K1, KRT10, MLPH, MT-ND5, NEAT1, NHSL3, NOP9, PRRC2B, RAPGEF1, RNF4, SOCS7, ZNF616 (PMID 34478338)

Effects on cell and tissue processes:
- [diisononyl phthalate results in increased abundance of the compound] which results in increased negative regulation of miRNA transcription, in Semen, Extracellular Vesicles (PMID 37003585)
- [the compound affects negative regulation of thyroid hormone generation] which results in decreased abundance of Triiodothyronine, in Serum (PMID 25596636)
- [[Phthalic Acids results in increased abundance of the compound] which results in decreased progesterone secretion] which results in decreased secretion of Progesterone, in Serum (PMID 31093596)
- [diisononyl phthalate results in increased abundance of the compound] which affects regulation of glomerular filtration, in Kidney (PMID 32645486)
- [diisononyl phthalate results in increased abundance of the compound] which affects regulation of ncRNA transcription, in Semen, Extracellular Vesicles (PMID 37003585)
- [the compound affects regulation of thyroid hormone generation] which affects the abundance of Thyroxine, in Serum (PMID 32464474)
- [the compound affects regulation of thyroid hormone generation] which affects the abundance of Triiodothyronine, in Serum (PMID 32464474)
- [[Phthalic Acids results in increased abundance of the compound] which results in increased thyroid hormone generation] which results in increased secretion of Thyroxine, in Serum (PMID 31093596)
- [[Phthalic Acids results in increased abundance of the compound] which results in increased thyroid hormone generation] which results in increased secretion of Triiodothyronine, in Serum (PMID 31093596)

Compound: mono(carboxy-isooctyl)phthalate (MeSH C573544)
